Pathway figure: A) Recent studies describe a complex network of cell-cell signaling that controls the spatiotemporal pattern of RD gene expression during eye development
Paper: Retinal Determination genes function along with cell-cell signals to regulate Drosophila eye development: examples of multi-layered regulation by Master Regulators. Nicholas E. Baker, et al. Bioessays. ;33(7):538-546. PMC4300108, F4
Possible Drosophila melanogaster genes, matched automatically to the figure's text: dpp, wg, hh, ras, Egfr, so, pnt, dac, hth, ey, eya, tsh, Eye, sine, Su(H)

Caption: A) Recent studies describe a complex network of cell-cell signaling that controls the spatiotemporal pattern of RD gene expression during eye development. The point of the color-coded summary shown here is not to follow the individual interactions in detail, but simply to note that all of these five cell-cell signaling pathways contribute to the spatiotemporal regulation of the RD genes that was summarized in . This summary is probably incomplete, for example Dpp and Wg signaling pathways often act antagonistically, but most of the targets of Dpp have not been tested for regulation by Wg[]. The figure also vertically compresses regulation by extracellular signals into a single layer, although in reality regulation is rendered multi-layered by regulatory relationships between the RD genes themselves. For example, Dac is necessary and sufficient for tsh repression, so it is possible that Hh and Dpp may regulate tsh indirectly as a secondary target of dac, which requires Hh and Dpp signaling for its expression[]. As a result of the extensive regulation, the dynamic RD gene expression patterns contain information about the extracellular signaling pathway activities, and which could be conferred on further target genes in turn.B) Regulation of hedgehog. The enhancer responsible for eye expression is bound directly by Pnt, an Ets-domain transcription factor regulated by the EGFR/Ras/MAPK pathway of extracellular signals, and the RD protein SO[]. This combinatorial scheme resembles the paradigm established for dorsal appendages (see ).C) Regulation of shaven (dPax-2). The sparkling (spa) enhancer responsible for eye expression is bound directly by Pnt and by Su(H), the transcription factor regulated by Notch signaling, as well as the Runx-family transcription factor Lozenge{[]. Lz is not an RD gene, but its expression in the eye is itself regulated by So, bringing spa under RD control indirectly[].D) Regulation of atonal. Enhancer sequences that would be direct targets of Hh and Dpp signaling have not been found[,]; the observed dependence of ato expression on Hh and Dpp may instead be explained by the Hh- and Dpp-dependence of ey and so expression. Hh and Dpp regulate both ey and so expression, repressing ey and turning so on []. This regulation is itself likely to be multi-layered, since Ey appears to be a direct regulator of so expression (not diagrammed)[,], and since it is not known whether Mad (or Brinker) and Ci proteins bind directly to enhancers of the ey and so genes, or act indirectly through intermediate transcription factors. The Ey and So proteins are coexpressed ahead of the morphogenetic furrow, Ey declining as So rises. Transcription of ato initiates within the overlap. It is interesting that ato is activated by transcription factors that are co-expressed only transiently; in principle this provides a mechanism for a transient stripe of ato activation. The ato enhancer is active in only a subset of the cells coexpressing Ey and So, however, and other data also suggest that additional factors are also likely to limit ato transcription[].
